Text mining of the figure suggests these Homo sapiens genes: STAT3, IL19, IL20RA, IL20RB

Caption: Proposed pathway of IL-19 resolution of inflammation in immune cells. IL-19 receptor engagement activates STAT3, which mediates anti-inflammatory signaling. Inflammatory gene expression is reduced, leading to T helper 2 (Th2) polarization in lymphocytes, and M2 polarization in macrophages.
Paper: Resolution of inflammation in immune and nonimmune cells by interleukin-19. Tani Leigh, et al. Am J Physiol Cell Physiol. 2020 Sep 1;319(3):C457-C464. PMC7509264, F1
Pathway figure: Resolution of inflammation in immune and nonimmune cells by interleukin-19
